An enzyme class
Reactions measured:
- H2O + Allantoin <-> Allantoate
- H2O + (S)(+)-Allantoin <-> Allantoate

EC 3.5.2.5, allantoinase (SABIO-RK enzyme)
Other names: (S)-allantoin amidohydrolase
Class: Hydrolases > Acting on carbon-nitrogen bonds, other than peptide bonds > In cyclic amides